Organism: Homo sapiens

Regulation collected from pathway and interaction resources:
1. BMAL1 (Basic helix-loop-helix ARNT-like protein 1) inhibits [this gene product] [SIGNOR; PMID 22208286]
2. CLOCK (Circadian locomoter output cycles protein kaput) inhibits [this gene product] [SIGNOR; PMID 22208286]

Intercellular roles and location: intracellular, transmembrane

Target: MAGEL2
Identifier: Q9UJ55
Protein name: MAGE-like protein 2